# CG7166
Organism: Drosophila melanogaster

Ligands in cell-cell communication lists:
- CG7166: listed by FlyPhoneDB2; other; high rank; annotation